Riboflavin biosynthesis in Rhodococcus erythropolis (Arthrobacter picolinophilus)

Class: Cofactor biosynthesis

Sub-pathway: riboflavin from 2-hydroxy-3-oxobutyl phosphate and 5-amino-6-(D-ribitylamino)uracil
Step 1 of 2: 6,7-dimethyl-8-ribityllumazine synthase, gene ribH, UniProt Q53107, EC 2.5.1.78
  (2S)-2-hydroxy-3-oxobutyl phosphate + 5-amino-6-(D-ribitylamino)uracil = 6,7-dimethyl-8-(1-D-ribityl)lumazine + phosphate + 2 H2O + H(+) [RHEA:26152]
  Function: Catalyzes the formation of 6,7-dimethyl-8-ribityllumazine by condensation of 5-amino-6-(D-ribitylamino)uracil with 3,4-dihydroxy-2-butanone 4-phosphate. This is the penultimate step in the biosynthesis of riboflavin.
  Evidence for the pathway: by sequence model
